Pathway figure: Catalase Protects Biofilm of Staphylococcus aureus against Daptomycin Activity
Paper: Catalase Protects Biofilm of Staphylococcus aureus against Daptomycin Activity. Cristina El Haj, et al. Antibiotics (Basel). 2021 May;10(5):511. PMC8146090, F1

Caption: Schematic mechanisms of the main steps involved in the bactericidal activity of antibiotics. When antibiotics interact with their targets, (i) primary damage may occur. If this primary damage is severe and independent of oxidative stress, (ii) bacteria are not able to repair the damage (iii) and die (red). If the primary damage is insufficient to the kill the bacteria directly, the tricarboxylic acid cycle (TCA) (iv) may be accelerated, leading to the formation of ROS (v). Accumulation of ROS (vi) may cause secondary damage by introducing oxidative lesions in DNA, lipids and proteins (vii), resulting in killing of the bacteria (viii). Modified from Kohanski et al., 2007, Zhao et al., 2015, Van Acker and Coenye, 2017 [,,]. In this study, the involvement of the oxidative pathway in the bactericidal activity of daptomycin was evaluated by the increased survival (ix) and the decreased ROS formation when ROS was removed with catalase or scavenged with thiourea (vi) and by preventing interactions with the targets in a resistant isolate (i).
